AGPAT4, 1-acylglycerol-3-phosphate O-acyltransferase 4 (lysophosphatidic acid acyltransferase, delta) (Macaca mulatta)

Lipid-related gene in the LIPID MAPS Proteome Database (LMP013748). Gene ID 704132.

Alternate names: 1-acylglycerol-3-phosphate O-acyltransferase 4 (lysophosphatidic acid acyltransferase, delta);
Map Location: chromosome:4